GALNT11 (Homo sapiens): relations recorded in HumanCyc
Pathway Commons derived these pairs by rule from the database's reactions. Any PMIDs belong to those reactions, and may not test the pair.

GALNT11 catalyses a step that follows the step catalysed by CDC14A; CDC14B; CDC14C; CDKN3; CHP1; CTDNEP1; CTDP1; CTDSP1; CTDSP2; DUSP1; DUSP10; DUSP12; DUSP13A; DUSP13B; DUSP14; DUSP15; DUSP16; DUSP18; DUSP19; DUSP2; DUSP21; DUSP22; DUSP23; DUSP26; DUSP28.
GALNT11 catalyses a step that follows the step catalysed by DUSP29; DUSP3; DUSP4; DUSP5; DUSP6; DUSP7; DUSP8; DUSP9; EPM2A; GALE [PMID 15175331]; ILKAP; OGA [PMID 11788610]; PHLPP1; PHLPP2; PPEF1; PPEF2; PPM1A; PPM1B; PPM1D; PPM1E; PPM1F; PPM1G; PPM1H; PPM1J; PPM1K.
GALNT11 catalyses a step that follows the step catalysed by PPM1L; PPM1M; PPM1N; PPP1CA; PPP1CC; PPP1R10; PPP1R1C; PPP1R2C; PPP1R2P1; PPP1R3B; PPP1R3C; PPP1R3D; PPP1R7; PPP2CA; PPP2R1A; PPP2R5C; PPP3CA; PPP3CB; PPP3CC; PPP3R2; PPP4C; PPP4R1L; PPP4R2; PPP5C; PPP6C.
GALNT11 catalyses a step that follows the step catalysed by PPTC7; PTEN [PMID 9256433]; PTPMT1; SSH1; SSH2; SSH3; SSU72; UBLCP1; UGT2A1.
GALNT11 catalyses a step that precedes the step catalysed by NME1 [PMID 9924799]; NME2 [PMID 9924799]; NME2P1; NME3; NME4 [PMID 9098850]; NME5; NME6; NME7; RRM1 [PMID 16376858]; RRM2 [PMID 16376858]; RRM2B.
GALNT11 controls consumption of UDP-N-acetyl-alpha-D-galactosamine(2-).
GALNT11 controls production of UDP(3-) [PMID 9295285, 9394011, 9765313, 10767557, 12417297, 12507512 and 3 more].